iECS88_1305: Tryptophan metabolism
Organism: Escherichia coli S88
1 reaction and 1 gene.

- 2-Oxoglutarate + L-Tryptophan ⇌ L-Glutamate + Indolepyruvate C11H8NO3 in the cytosol. Tryptophan transaminase (EC 2.6.1.27), encoded by tyrB.